MNXR185603: ent-cassa-12,15-diene 11-hydroxylase

Reaction: ent-cassa-12,15-diene + Reduced flavin + O2 = ent-11beta-hydroxycassa-12,15-diene + Flavin + H2O
Not balanced or not checked.
EC numbers: 1.14.14.112 (ent-cassa-12,15-diene 11-hydroxylase)

The same reaction in each source database:
- ModelSEED rxn44222: O2 + ent-Cassa-12,15-diene + Reduced flavin = H2O + H+ + Flavin + ent-11beta-Hydroxycassa-12,15-diene
